T-box(Thr) regulon
Staphylococcus carnosus subsp. carnosus TM300, RegPrecise 3

Biological process: Amino acid metabolism
Effector: Thr-tRNA
Regulator family: RF00230
Regulog: T-box(Thr) - Staphylococcaceae
Regulator type: RNA regulatory element
Size: 2 genes in 2 operons
Method: comparative genomics reconstruction; positions are relative to the first gene's start codon

Regulated operons:
Operon thrS
  Element: TAAAAAATCGAGGAT... at -277 (score 83.1)
  thrS (Sca_1289): Threonyl-tRNA synthetase (EC 6.1.1.3)
Operon thrZ
  Element: TTGATTCGGTGATAA... at -322 (score 41.7)
  thrZ (Sca_0282): Threonyl-tRNA synthetase (EC 6.1.1.3)
